PH-interacting protein
KEGG ortholog K11797
Symbol: PHIP, DCAF14

[Diseases]
- Developmental delay with neuropsychiatric disorders (H02685)

[Functional classification]
- KEGG Orthology (KO) > Brite Hierarchies > Protein families: genetic information processing > Ubiquitin system
- Ubiquitin system > Ubiquitin ligases (E3) > Multi subunit type E3 > Cul4 complex > Target recognizing subunit (DCAF)

[Genes in model organisms]
- Homo sapiens (human): PHIP
- Mus musculus (house mouse): Phip
- Arabidopsis thaliana (thale cress): AT2G47410, AT5G49430
- Rattus norvegicus (rat): Phip
- Danio rerio (zebrafish): phip
- Oryza sativa japonica (Japanese rice): 9268022

[References]
- Farhang-Fallah J et al. The pleckstrin homology (PH) domain-interacting protein couples the insulin receptor substrate 1 PH domain to insulin signaling pathways leading to mitogenesis and GLUT4 translocation. Mol Cell Biol 22:7325-36 (2002) doi:10.1128/MCB.22.20.7325-7336.2002
